# Selenophosphoric acid
KEGG compound C05172
Also called: Selenophosphate

Properties
Formula: H3PO3Se
Exact mass: 161.8985
Mol weight: 160.97

Reactions
ATP + Hydrogen selenide + H2O <=> AMP + Selenophosphoric acid + Orthophosphate (R03595, EC 2.7.9.3)
L-Seryl-tRNA(Sec) + Selenophosphoric acid <=> L-Selenocysteinyl-tRNA(Sec) + Orthophosphate (R08219, EC 2.9.1.1)
O-Phosphoseryl-tRNA(Sec) + Selenophosphoric acid + H2O <=> L-Selenocysteinyl-tRNA(Sec) + 2 Orthophosphate (R08224, EC 2.9.1.2)
Selenophosphoric acid + Geranyl diphosphate + tRNA containing 5-[(methylamino)methyl]-2-thiouridylate + H2O <=> 5-Methylaminomethyl-2-selenouridine in tRNA + (2E)-3,7-Dimethylocta-2,6-diene-1-thiol + Diphosphate + Orthophosphate (R12580, EC 2.9.1.3)
Selenophosphoric acid + 5-Methylaminomethyl-2-(S-geranyl)thiouridine in tRNA <=> 5-Methylaminomethyl-2-(Se-phospho)selenouridine in tRNA + (2E)-3,7-Dimethylocta-2,6-diene-1-thiol (R12582, EC 2.9.1.3)

Pathways
Selenocompound metabolism (map00450)
Metabolic pathways (map01100)

Cross-references
PubChem: 7583
ChEBI: 26641 29269 64331
J-GLOBAL: J976.373B
